MNXR129966: 20alpha-hydroxysteroid dehydrogenase

Reaction: 4,5beta-dihydrocortisone + NADPH = 17alpha,20alpha,21-Trihydroxy-5beta-pregnane-3,11-dione + NADP(+)
Not balanced or not checked.
Compounds:
- 4,5beta-dihydrocortisone (MNXM1108060; chebi:18093), C21H30O5, charge 0, SMILES C[C@]12CCC(=O)C[C@H]1CC[C@@H]1[C@@H]2C(=O)C[C@@]2(C)[C@H]1CC[C@]2(O)C(=O)CO
- NADPH (MNXM738702; chebi:57783), C21H26N7O17P3, charge -4, SMILES NC(=O)C1=CN([C@@H]2O[C@H](COP(=O)([O-])OP(=O)([O-])OC[C@H]3O[C@@H](N4C=NC5=C4N=CN=C5N)[C@H](OP(=O)([O-])[O-])[C@@H]3O)[C@@H](O)[C@H]2O)C=CC1
- 17alpha,20alpha,21-Trihydroxy-5beta-pregnane-3,11-dione (MNXM165544; sabiorkM:25649)
- NADP(+) (MNXM5; chebi:58349), C21H25N7O17P3, charge -3, SMILES NC(=O)C1=CC=C[N+]([C@@H]2O[C@H](COP(=O)([O-])OP(=O)([O-])OC[C@H]3O[C@@H](N4C=NC5=C4N=CN=C5N)[C@H](OP(=O)([O-])[O-])[C@@H]3O)[C@@H](O)[C@H]2O)=C1
EC numbers: 1.1.1.149 (20alpha-hydroxysteroid dehydrogenase)

The same reaction in each source database:
- SABIO-RK 10708: H+ + NADPH + 17alpha,21-Dihydroxy-5beta-pregnane-3,11,20-trione = NADP+ + 17alpha,20alpha,21-Trihydroxy-5beta-pregnane-3,11-dione
